Protein: MED28 (mediator complex subunit 28)
Organism: Homo sapiens
Source: PhosphoSitePlus regulatory sites
Protein type: Transcription factor
UniProt: Q9H204

Modified sites with a known effect (1):
- Y64 phosphorylation: ASLVSQDyVNGTDQE | domain Med28 | function: molecular association, regulation | protein binding: GRB2 (induced) | PMID 16899217
